5 reactions in ModelSEED biochemistry, ordered through shared intermediates.

1. H2O2 => H2O + O2 + Urate
  unnamed reaction, rxn46850; EC 1.7.3.3
2. H2O + O2 + Urate => H2O2 + 5-Hydroxyisourate
  Urate:oxygen oxidoreductase, rxn01523; EC 1.7.3.3
3. H2O + 5-Hydroxyisourate => H+ + 5-Hydroxy-2-oxo-4-ureido-2,5-dihydro-1H-imidazole-5-carboxylate
  5-hydroxyisourate amidohydrolase, rxn04453; EC 3.5.2.17
4. H+ + 5-Hydroxy-2-oxo-4-ureido-2,5-dihydro-1H-imidazole-5-carboxylate => CO2 + Allantoin
  2-oxo-4-hydroxy-4-carboxy-5-ureidoimidazoline decarboxylase, rxn04456; EC 4.1.1.-
5. H+ + 5-Hydroxy-2-oxo-4-ureido-2,5-dihydro-1H-imidazole-5-carboxylate => CO2 + (S)(+)-Allantoin
  RXN-6201.x, rxn24134; EC 4.1.1.97

The MetaCyc pathway above is urate conversion to allantoin I.
Classes: Urate Degradation; Amine and Polyamine Biosynthesis; Aromatic Compound Degradation; Degradation/Utilization/Assimilation
Contained in: ureide biosynthesis; superpathway of purines degradation in plants